7-cyano-7-deazaguanine biosynthesis in Burkholderia thailandensis (strain ATCC 700388 / DSM 13276 / CCUG 48851 / CIP 106301 / E264)

Class: Purine metabolism

Member: 7-cyano-7-deazaguanine synthase, gene queC (BTH_I0137), UniProt Q2T2A4, EC 6.3.4.20
  7-carboxy-7-carbaguanine + NH4(+) + 2 ATP => 7-cyano-7-carbaguanine + 2 AMP + 2 diphosphate + 2 H(+) [RHEA:27982]
  7-carboxy-7-carbaguanine + ATP + H(+) => 7-carboxyadenylyl-7-carbaguanine + diphosphate [RHEA:85175]
  7-carboxyadenylyl-7-carbaguanine + NH4(+) => 7-amido-7-carbaguanine + AMP + 2 H(+) [RHEA:85179]
  7-amido-7-carbaguanine + ATP => 7-iminomethyladenylyl-7-carbaguanine + diphosphate [RHEA:85183]
  7-iminomethyladenylyl-7-carbaguanine => 7-cyano-7-carbaguanine + AMP + H(+) [RHEA:85187]
  Cofactors: Zn(2+)
  Evidence for the pathway: by sequence model
